MNXR162617: Sulphation of 3-methoxy-acetaminophen in hepatocytes

Reaction: 3-methoxy-acetaminophen (MNXM1091856) + S-adenosyl-L-homocysteine (MNXM1102167) + 3'-phosphoadenylyl sulfate (MNXM1104555) = adenosine 3',5'-bisphosphate (MNXM1103458) + S-adenosyl-L-methionine (MNXM1363767) + Sulphate-conjugate-3-methoxy-acetaminophen (MNXM744876)
Not balanced or not checked.
Compounds:
- 3-methoxy-acetaminophen (MNXM1091856; biggM:3meacmp)
- S-adenosyl-L-homocysteine (MNXM1102167; chebi:57856), C14H20N6O5S, charge 0, SMILES NC1=NC=NC2=C1N=CN2[C@@H]1O[C@H](CSCC[C@H]([NH3+])C(=O)[O-])[C@@H](O)[C@H]1O
- 3'-phosphoadenylyl sulfate (MNXM1104555; chebi:58339), C10H11N5O13P2S, charge -4, SMILES NC1=NC=NC2=C1N=CN2[C@@H]1O[C@H](COP(=O)([O-])OS(=O)(=O)[O-])[C@@H](OP(=O)([O-])[O-])[C@H]1O
- adenosine 3',5'-bisphosphate (MNXM1103458; chebi:58343), C10H11N5O10P2, charge -4, SMILES NC1=NC=NC2=C1N=CN2[C@@H]1O[C@H](COP(=O)([O-])[O-])[C@@H](OP(=O)([O-])[O-])[C@H]1O
- S-adenosyl-L-methionine (MNXM1363767; chebi:59789), C15H23N6O5S, charge 1, SMILES C[S+](CC[C@H]([NH3+])C(=O)[O-])C[C@H]1O[C@@H](N2C=NC3=C2N=CN=C3N)[C@H](O)[C@@H]1O
- Sulphate-conjugate-3-methoxy-acetaminophen (MNXM744876; biggM:s3meacmp), C8H9NO6S, charge 0, SMILES CC(=O)NC1=CC=C(O)C(OS(=O)(=O)O)=C1

The same reaction in each source database:
- BiGG S3MEACMPhc (Sulphation of 3-methoxy-acetaminophen in hepatocytes): S-Adenosyl-L-methionine + Adenosine 3',5'-bisphosphate + Sulphate-conjugate-3-methoxy-acetaminophen = S-Adenosyl-L-homocysteine + 3'-Phosphoadenylyl sulfate + 3-methoxy-acetaminophen
